melibiose degradation (MetaCyc pathway)

2 reactions in ModelSEED biochemistry, ordered through shared intermediates.

1. H2O + Melibiose => D-Glucose + Galactose
  melibiose galactohydrolase, rxn00817; EC 3.2.1.22; dG'0 -2.5 +/- 0.3 kcal/mol (openTECR)
2. H2O + Melibiose <=> beta-D-Glucose + alpha-D-Galactose
  alpha-D-galactosidase, rxn15138; EC 3.2.1.22; dG'0 -1.8 +/- 0.5 kcal/mol (openTECR)

Classes: Sugar Degradation; Carbohydrate Degradation; Degradation/Utilization/Assimilation